A poxvirus pseudokinase represses viral DNA replication via a pathway antagonized by its paralog kinase
A poxvirus pseudokinase represses viral DNA replication via a pathway antagonized by its paralog kinase. Annabel T. Olson, et al. PLoS Pathog. 2019 Feb;15(2):e1007608. PMC6395007, F9

(A) Vaccinia B1 kinase overlaps with cytoplasmic localized host BAF protein whereas vaccinia B12 pseudokinase shares a nuclear subcellular localization with the nuclear fraction of BAF. (B) The B1 kinase participates in restriction of BAF’s antiviral function against vaccinia DNA replication in the cytoplasm, while also repressing B12 negative regulation of vaccinia DNA replication through an unknown mechanism that is partly mediated via BAF regulation. Direct interactions and/or signaling through additional factors may be required for B1-B12 signaling and B12-BAF signaling, and are depicted using gold lines. B1-BAF interaction and BAF binding to dsDNA are direct interactions and denoted in black lines.

Candidate Homo sapiens genes, from OCR of the figure and alias matching: BANF1, B3GNT2, NDUFB3, TNFAIP1
